Candidate Homo sapiens genes, from OCR of the figure and alias matching: SIRT3, ILK, SGK1, BCL2, SMAD3, BECN1

Caption: GSK-3β signaling network in neurodegenerative diseases. SIRT3 deacetylates GSK-3β in mitochondria, destabilizing substrates such as SMAD3 and c-Jun, which reduces their nuclear import. The PI3K/AKT signaling pathway phosphorylates GSK-3β at Ser9, leading to its inactivation. SGK1 can also inactivate GSK-3β through phosphorylation. TGF-β1 increases the expression of Ser9-phosphorylated, inactive GSK-3β. PP2A induces GSK-3β expression, regulating various processes. Activated ILK increases Ser9 phosphorylation of GSK-3β, associated with various pathological processes. GSK-3β also mediates phosphorylation of substrates like SNAIL, BCL2, β-Catenin, SMAD3, c-Jun, and NF-κB, inhibiting their function. Key molecules include ROS (reactive oxygen species), SIRT3, PI3K, Akt, SGK1, TGF-β1, PP2A, ILK, and other related proteins
Paper: The dual role of glycogen synthase kinase-3 beta (GSK3β) in neurodegenerative pathologies: interplay between autophagy and disease progression. Hassan H. Alhassan, et al. Front Pharmacol. 2025;16(NA). PMC12580362, F2
Pathway figure: GSK-3B signaling network in neurodegenerative diseases
